OR52Z1P (Homo sapiens): relations recorded in Comparative Toxicogenomics Database

OR52Z1P is affected by cadmium atom [PMID 35301059].